Pathway: beta-carotene biosynthesis
Organism: Trichophyton verrucosum (strain HKI 0517)

Class: Carotenoid biosynthesis

Member: Bifunctional lycopene cyclase/phytoene synthase, gene TRV_03236, UniProt D4D802, EC 5.5.1.19, 2.5.1.32
  all-trans-lycopene = gamma-carotene [RHEA:32219]
  gamma-carotene = all-trans-beta-carotene [RHEA:32239]
  2 (2E,6E,10E)-geranylgeranyl diphosphate => 15-cis-phytoene + 2 diphosphate [RHEA:34475]
  2 (2E,6E,10E)-geranylgeranyl diphosphate => (1R,2R,3R)-prephytoene diphosphate + diphosphate [RHEA:22296]
  (1R,2R,3R)-prephytoene diphosphate => 15-cis-phytoene + diphosphate [RHEA:34479]
  Location: Membrane; Multi-pass membrane protein
  Function: Bifunctional enzyme that catalyzes the reactions from geranylgeranyl diphosphate to phytoene (phytoene synthase) and lycopene to beta-carotene via the intermediate gamma-carotene (lycopene cyclase).
  Evidence for the pathway: by similarity
